A compound

[Properties]
Formula: C6H6N4O3
Exact mass: 182.0440
Mol weight: 182.14

[Reactions]
7-Methylxanthine + Oxygen + H2O <=> this compound + Hydrogen peroxide (R07979, EC 1.17.3.2)

[Pathways]
Caffeine metabolism (map00232)

[Classification]
Phytochemical compounds > Alkaloids > Others > Purine alkaloids

Name of this compound: 7-Methyluric acid
KEGG compound C16355

[Cross-references]
CAS: 612-37-3
PubChem: 47205663
ChEBI: 80470
J-GLOBAL: J252.499F
